Curated chemical-gene interactions, Comparative Toxicogenomics Database
Organism: Mus musculus

The compound results in increased activity of protein:
- Nfe2l2 (PMID 30114225)

Compound: 1,2,3-trichloropropane (MeSH C009536)
